Organism: Homo sapiens
Source: TRRUST v2
Content: regulatory links found by sentence-based text mining and checked by hand

Activated targets (35):
- ADGRE5 (adhesion G protein-coupled receptor E5): PMID 18329191
- ALOX12 (arachidonate 12-lipoxygenase, 12S type): PMID 9164849
- ALPL (alkaline phosphatase, biomineralization associated): PMID 11073119
- BSG (basigin (Ok blood group)): PMID 11814679
- CD2AP (CD2 associated protein): PMID 21604172
- CENPH (centromere protein H): PMID 22682030
- CNMD (chondromodulin): PMID 15107420
- COL11A2 (collagen type XI alpha 2 chain): PMID 16734381
- CTSL (cathepsin L): PMID 11742542
- CYP27A1 (cytochrome P450 family 27 subfamily A member 1): PMID 11867220
- DNASE2 (deoxyribonuclease 2, lysosomal): PMID 12694199
- ERBB2 (erb-b2 receptor tyrosine kinase 2): PMID 22553354
- HBEGF (heparin binding EGF like growth factor): PMID 22641673
- HDAC4 (histone deacetylase 4): PMID 16280357
- HGF (hepatocyte growth factor): PMID 9223667
- HSD17B2 (hydroxysteroid 17-beta dehydrogenase 2): PMID 16807381, 18270252
- IGFBP3 (insulin like growth factor binding protein 3): PMID 12200149
- ITGAD (integrin subunit alpha D): PMID 10722744
- KLK3 (kallikrein related peptidase 3): PMID 15708372
- LPL (lipoprotein lipase): PMID 9788252, 18793716
- MSH6 (mutS homolog 6): PMID 14585961
- MUC6 (mucin 6, oligomeric mucus/gel-forming (gene/pseudogene)): PMID 15979574
- MYCN (MYCN proto-oncogene, bHLH transcription factor): PMID 14567977
- NFKB1 (nuclear factor kappa B subunit 1): PMID 20538607
- NOS3 (nitric oxide synthase 3): PMID 14555463
- NOX4 (NADPH oxidase 4): PMID 21235713
- OPRM1 (opioid receptor mu 1): PMID 11675004
- PADI1 (peptidyl arginine deiminase 1): PMID 17851584
- RASSF1 (Ras association domain family member 1): PMID 19450668
- RELA (RELA proto-oncogene, NF-kB subunit): PMID 20538607
- RORA (RAR related orphan receptor A): PMID 14742449
- SLC19A3 (solute carrier family 19 member 3): PMID 15217784
- TFF1 (trefoil factor 1): PMID 18543253
- UTRN (utrophin): PMID 11237613
- YY1 (YY1 transcription factor): PMID 22553354

Repressed targets (9):
- ABCA1 (ATP binding cassette subfamily A member 1): PMID 15922656, 10884428
- CETP (cholesteryl ester transfer protein): PMID 10669650, 12730302
- EAPP (E2F associated phosphoprotein): PMID 18588995
- ETF1 (eukaryotic translation termination factor 1): PMID 14563555
- FOXP3 (forkhead box P3): PMID 20462637
- ID4 (inhibitor of DNA binding 4): PMID 9516472
- LORICRIN (loricrin cornified envelope precursor protein): PMID 12200429
- SOX18 (SRY-box transcription factor 18): PMID 18496767
- TFF2 (trefoil factor 2): PMID 23000412

Targets reported both ways (3):
- KDR (kinase insert domain receptor): PMID 16574784, 16678129
- COL2A1 (collagen type II alpha 1 chain): PMID 12888570, 18065760
- CDKN1A (cyclin dependent kinase inhibitor 1A): PMID 12434298, 12773551, 10485470, 10649433

Targets, direction not stated (66):
- TIMP2 (TIMP metallopeptidase inhibitor 2): PMID 10764764
- MAT2A (methionine adenosyltransferase 2A): PMID 11124935
- LAMA1 (laminin subunit alpha 1): PMID 17141338
- COL1A1 (collagen type I alpha 1 chain): PMID 10082137
- PLAUR (plasminogen activator, urokinase receptor): PMID 16261846
- PLAT (plasminogen activator, tissue type): PMID 21437359
- ATP2A2 (ATPase sarcoplasmic/endoplasmic reticulum Ca2+ transporting 2): PMID 14613864
- ITGA2 (integrin subunit alpha 2): PMID 11238113
- CYP3A7 (cytochrome P450 family 3 subfamily A member 7): PMID 11495920
- CDH2 (cadherin 2): PMID 15541732
- BPI (bactericidal permeability increasing protein): PMID 14623259
- LTC4S (leukotriene C4 synthase): PMID 10919991
- FBLN1 (fibulin 1): PMID 11829738
- CA9 (carbonic anhydrase 9): PMID 12615703
- TCN2 (transcobalamin 2): PMID 9774437
- CYP2F1 (cytochrome P450 family 2 subfamily F member 1): PMID 15860659
- SCTR (secretin receptor): PMID 14645499
- CCND1 (cyclin D1): PMID 22334592
- CDKN2B (cyclin dependent kinase inhibitor 2B): PMID 10649433, 7592908
- UBC (ubiquitin C): PMID 19733223
- GDF5 (growth differentiation factor 5): PMID 24861163
- TPMT (thiopurine S-methyltransferase): PMID 20350137
- ITGAV (integrin subunit alpha V): PMID 12136940
- CDKN2A (cyclin dependent kinase inhibitor 2A): PMID 10649433, 17370299
- SOCS3 (suppressor of cytokine signaling 3): PMID 10570957
- CD83 (CD83 molecule): PMID 12182451
- LCAT (lecithin-cholesterol acyltransferase): PMID 9610763
- ACE (angiotensin I converting enzyme): PMID 14679188
- PADI3 (peptidyl arginine deiminase 3): PMID 16671893
- HOXB7 (homeobox B7): PMID 12697323
- CTSB (cathepsin B): PMID 10701774
- SCT (secretin): PMID 15118068
- HMGA2 (high mobility group AT-hook 2): PMID 11802722
- CBS (cystathionine beta-synthase): PMID 11415440
- SLC1A3 (solute carrier family 1 member 3): PMID 14713304
- CYP46A1 (cytochrome P450 family 46 subfamily A member 1): PMID 20930312
- CYP17A1 (cytochrome P450 family 17 subfamily A member 1): PMID 11463853
- DNMT3B (DNA methyltransferase 3 beta): PMID 15362956
- CHRNB4 (cholinergic receptor nicotinic beta 4 subunit): PMID 10771000
- MMP2 (matrix metallopeptidase 2): PMID 15317818
- TRA (T cell receptor alpha locus): PMID 1341900
- DNMT3A (DNA methyltransferase 3 alpha): PMID 15362956
- GIPR (gastric inhibitory polypeptide receptor): PMID 16087722
- TIMP1 (TIMP metallopeptidase inhibitor 1): PMID 11830330
- AGTR1 (angiotensin II receptor type 1): PMID 15507319
- NKX2-1 (NK2 homeobox 1): PMID 10684967
- MAOB (monoamine oxidase B): PMID 11259630
- MUC2 (mucin 2, oligomeric mucus/gel-forming): PMID 11212251
- TGM4 (transglutaminase 4): PMID 10580145
- CD14 (CD14 molecule): PMID 11698458
- SLC9A2 (solute carrier family 9 member A2): PMID 17561809
- IGFBP4 (insulin like growth factor binding protein 4): PMID 14767471
- IGFBP1 (insulin like growth factor binding protein 1): PMID 8776721
- MICB (MHC class I polypeptide-related sequence B): PMID 23527639
- FBP1 (fructose-bisphosphatase 1): PMID 11023824
- CFTR (CF transmembrane conductance regulator): PMID 16877677
- RECK (reversion inducing cysteine rich protein with kazal motifs): PMID 16377629
- CYP3A5 (cytochrome P450 family 3 subfamily A member 5): PMID 11485307
- BTK (Bruton tyrosine kinase): PMID 10362515
- DMRT1 (doublesex and mab-3 related transcription factor 1): PMID 11870074
- MUC4 (mucin 4, cell surface associated): PMID 11418607
- FGFR3 (fibroblast growth factor receptor 3): PMID 22334592
- BIRC5 (baculoviral IAP repeat containing 5): PMID 22334592
- F2R (coagulation factor II thrombin receptor): PMID 9494121
- TYMP (thymidine phosphorylase): PMID 17805539
- VEGFA (vascular endothelial growth factor A): PMID 10816575, 14647449

Transcription factor: SP3 (Sp3 transcription factor)
